Target: bromodomain PHD finger transcription factor
Class: protein
Family: Non-enzymatic BRD containing proteins
Genes: human BPTF; mouse Bptf; rat Bptf

Ligands:
1. MS363 (inhibitor, inhibition; pKi 5.8; human; PMID 24144283)